Cd99l2 (MGI:MGI:2177151)
GO-CAM causal activity model. Organism: Mus musculus.

Annotated activities:
- Cd99l2 acts causally upstream of or within homotypic cell-cell adhesion [PMID 17344467]
- Cd99l2 acts causally upstream of or within positive regulation of T cell extravasation (occurs in endothelial cell) [PMID 23293350]
- Cd99l2 acts causally upstream of or within positive regulation of neutrophil extravasation [PMID 17344467]
- Cd99l2 acts causally upstream of or within positive regulation of neutrophil extravasation (occurs in peritoneum; occurs in endothelial cell) [PMID 23293350]
- Cd99l2 acts causally upstream of or within diapedesis (occurs in endothelial cell) [PMID 23293350]
- Cd99l2 acts causally upstream of or within positive regulation of neutrophil extravasation (occurs in cremaster muscle; occurs in endothelial cell) [PMID 23293350]
Other statements:
- Cd99l2 (located in adherens junction (part of endothelial cell)) [PMID 17344467]
- Cd99l2 (located in cell surface (part of endothelial cell)) [PMID 17344467]
- Cd99l2 (located in cell surface (part of leukocyte)) [PMID 17344467]
- Cd99l2 (located in cell surface (part of neutrophil)) [PMID 17344467]